UMP biosynthesis via salvage pathway in Shigella flexneri

Class: Pyrimidine metabolism

Sub-pathway: UMP from uracil
Step 1 of 1: Uracil phosphoribosyltransferase, gene upp (SF2542), UniProt P0A8F3, EC 2.4.2.9
  UMP + diphosphate = 5-phospho-alpha-D-ribose 1-diphosphate + uracil [RHEA:13017]
  Cofactors: Mg(2+)
  Regulation: Allosterically activated by GTP.
  Function: Catalyzes the conversion of uracil and 5-phospho-alpha-D-ribose 1-diphosphate (PRPP) to UMP and diphosphate.
  Evidence for the pathway: by sequence model

Sub-pathway: UMP from uridine
Step 1 of 1: Uridine kinase, gene udk (SF2130), UniProt P0A8F7, EC 2.7.1.48
  uridine + ATP = UMP + ADP + H(+) [RHEA:16825]
  cytidine + ATP = CMP + ADP + H(+) [RHEA:24674]
  Location: Cytoplasm
